Drug: Rislenemdaz (USAN)
KEGG drug D11340

## Properties
- Formula: C19H23FN4O2
- Exact mass: 358.1805
- Mol weight: 358.41

## Efficacy
- Antidepressant, NMDA receptor antagonist

## Targets
- GRIN2B (NMDAR2B)

## Pathways of the targets
- Neuroactive ligand-receptor interaction (hsa04080)

## Class
- Neuropsychiatric agent
- DG01498  NMDA receptor antagonist

## Classification
- Drug groups > Neuropsychiatric agent > DG01498  NMDA receptor antagonist
- Target-based classification of drugs > Ion channels > Ligand-gated ion channels > Glutamate (ionotropic), NMDA > GRIN2B (NMDAR2B)

## Comment
- Treatment of major depressive disorder

## Cross-references
- CAS: 808732-98-1
- PubChem: 384585318
